iECNA114_1301: C4 photosynthetic carbon assimilation cycle, NAD-ME type
Organism: Escherichia coli NA114
2 reactions.
The model file names no subsystems; reactions are grouped by the subsystem or pathway that their identifiers have in BiGG, VMH, KEGG or MetaCyc, so a group may be only a fragment of its pathway.

Boundary reactions, extracellular space, leaves the system: L-Alanine; L-Aspartate.